Caption: (a) In the classical apoptotic pathway of mammalian cells, Fas-ligand binding to its receptor results in the activation of low levels of caspase 8. Caspase 8 then results in a series of events leading to MOMP and the release of proapoptotic factors. These factors form the apoptosome with caspase 9 and elicit a strong caspase 3 response, ultimately inducing DNA fragmentation. (b) In 3D7 P. falciparum parasites treated with chloroquine (CQ), similar cell death features are observed. Inhibition studies with zVAD.fmk (zVAD) and 4-hydroxytamoxifen (4HT) suggest that CQ treatment results in the activation of low levels of cysteine proteases, which triggers mitochondria outer membrane permeabilization (MOMP). In turn, this results in an increase in the amount of cysteine activity, which causes DNA degradation. This ordered sequence of events is characteristic of a programmed cell death pathway. This pathway is also likely to exist in CQ-resistant 7G8 parasites. Although showing similar proportions of cells with MOMP as 3D7, 7G8 parasites have a lesser degree of DNA degradation, suggesting that there are differences in the later-stage events of the pathway. In CQ-resistant K1 parasites, differences in both the degree of MOMP and DNA degradation suggest that the earlier stages of the pathway may differ from 3D7. The effectiveness of verapamil in reducing these differences shows the importance of CQ localization to the digestive vacuole (DV) in this pathway. Taken together with the results of other studies, a more detailed model of PCD in P. falciparum is proposed. (c) Only at high doses of CQ does the drug accumulate in the DV to an extent that causes the DV to swell and become partially permeabilized. Clan CA proteases that are abundant in the DV leak into the cytoplasm of the parasite, resulting in the dysregulation of the mitochondrion. This places further stress on the DV leading to its rupture and a release of its contents (more clan CA proteases and other hydrolytic enzymes), which degrades the DNA and eventually the parasite
Paper: A programmed cell death pathway in the malaria parasite Plasmodium falciparum has general features of mammalian apoptosis but is mediated by clan CA cysteine proteases. J-H Ch'ng, et al. Cell Death Dis. 2010 Feb;1(2):e26. PMC3032337, F1
Pathway figure: In the classical apoptotic pathway of mammalian cells, Fas-ligand binding to its receptor results in the activation of low levels of caspase 8
